Automatic matches of the figure's words to Homo sapiens gene names (unchecked): HGF, EGF, CDH1, IGF1, AR, GSK3B, PTEN, SRC, CTNNB1, APC, TF

Caption: The effects of polyphenols on signaling pathways in prostate cancer. In the canonical pathway ARs are activated by DHT binding. AR can be transactivated in the absence of DHT through different signaling pathways: increased activity of RTK or interleukin receptors and their signaling pathways, modifications of the coregulatory proteins, or constitutively activated AR [,]. Ligand binding to RTK activates PI3K/Akt kinases, which trigger the activation of IKK. This pathway induces phosphorylation of IκB, resulting in its ubiquitylation and proteasome-mediated degradation. NF-κB is maintained in the cytoplasm by the interaction with IκB, and degradation of IκB activates NF-κB, which in turn is enabled to enter the nucleus and activate the genes involved in cell survival [,]. For simplification, the canonical pathway of NF-κB activation that takes place through the members of tumor necrosis factor receptors or interleukin receptors is omitted from the figure []. Similarly, the canonical pathway of PI3K/Akt signaling is not presented. Polyphenols might modulate the levels of signaling molecules in prostate cancer by decreasing or increasing their levels. Polyphenols downregulate AR (quercetin, genistein, resveratrol, EGCG), HSP90 (genistein), IGF-1 (apigenin), EGFR (curcumin, resveratrol), HER2 (resveratrol), ERK (apigenin, gallic acid, EGCG), phosphorylated PI3K (apigenin, curcumin, resveratrol), phosphorylated Akt (apigenin, CAPE, gallic acid, resveratrol), FoxO (apigenin), NF-κB (apigenin, curcumin, gallic acid, EGCG), GSK-3β (CAPE), VEFG (apigenin, genistein, quercetin, EGCG), uPA (apigenin), MMPs (apigenin, gallic acid, EGCG, genistein) and upregulate PTEN (resvetratol) and E-cadherin (apigenin). Legend: AR, androgen receptors; T, testosterone; DHT, dehydrotestosterone; HSP, heatshock protein; RTK, receptor tyrosine kinase; Raf, rapid accelerated fibrosarcoma protein; MEK, mitogen activated protein kinase, kinase; ERK1/2, extracellular signaling regulate d kinase; EGF, epidermal growth factor; IGF-1, insulin-like growth factor 1; HGF, hepatocyte growth factor; VEGF, vascular endothelial growth factor; PI3K, phosphoinositide 3 kinase; Akt, Ak thymoma protein-kinase (protein kinase B); NF-κB, nuclear factor kappa-light-chain-enhancer of activated B cells; IκB, inhibitor of κB; IKK, IκB kinase; FoxO, forkhead box O protein; PTEN, phosphatase and tensin homolog; Wnt, wingless/integrated ligand; GSK-3β, glycogen synthase kinase-3β; APC, adenomatous polyposis coli; TF, transcription factors; CAPE, caffeic acid phenethyl ester; EGCG, epigallocatechin gallate; upregulation (red ↑), downregulation (red ↓).
Paper: Molecular Mechanisms and Bioavailability of Polyphenols in Prostate Cancer. Teodora Costea, et al. Int J Mol Sci. 2019 Mar;20(5):1062. PMC6429226, Figure 3
Pathway figure: The effects of polyphenols on signaling pathways in prostate cancer
